'GDXG' lipolytic enzyme
Organism: Homo sapiens
Source: UniProt family, family

Members (6):
AADAC, AADACL2, AADACL3, AADACL4, LIPE, NCEH1